Organism: Mus musculus
Source: CORUM
Purification: coimmunoprecipitation
Reference: PMID 9371520

Subunits (2):
- Ccnb1 (cyclin B1): G2/mitotic-specific cyclin-B1
- Cdk1 (cyclin dependent kinase 1): Cyclin-dependent kinase 1

Complex: Cdc2-Ccnb1 complex
Functions: cell cycle; cellular response to DNA damage stimulus
